A KEGG ortholog group

[Functional classification]
- KEGG Orthology (KO) > Brite Hierarchies > Protein families: signaling and cellular processes > Bacterial motility proteins
- Bacterial motility proteins > Flagellar system > Chemotaxis proteins > MCPs

This ortholog is heam-based aerotactic trancducer.
KEGG ortholog K06595
Symbol: hemAT

[Genes in model organisms]
- Bacillus subtilis subsp. subtilis 168: hemAT

[Cross-references]
- COG: COG0840

[References]
- Zhang W and Phillips GN Jr. Structure of the oxygen sensor in Bacillus subtilis: signal transduction of chemotaxis by control of symmetry. Structure 11:1097-110 (2003) doi:10.1016/s0969-2126(03)00169-2
- Hou S et al. Globin-coupled sensors: a class of heme-containing sensors in Archaea and Bacteria. Proc Natl Acad Sci U S A 98:9353-8 (2001) doi:10.1073/pnas.161185598
